ustilaginoidin A biosynthetic gene cluster (FunBGCs FBGC00143)

Organism: Ustilaginoidea virens IPU010
Core enzymes: NR-PKS

Genes, in cluster order
- ustP (UVI_02036160; GAO19112.1): polyketide synthase UstP
- ustZ (UVI_02036170; GAO19111.1): dehydratase UstZ
- ustT (UVI_02036180; GAO19110.1): major facilitator superfamily transporter UstT
- ustE (UVI_02036190; GAO19109.1): ene-reductase UstE
- ustM (UVI_02036200; GAO19029.1): trans-acting methyltransferase UstM
- ustL: laccase UstL

References: PMID 31050129, doi:10.1002/anie.201903759